B-cell receptor CD22 (gene CD22, UniProt Q9N1E4, HMDBP14349); also called Sialic acid-binding Ig-like lectin 2, Siglec-2

Organism: Gorilla gorilla gorilla
Specific function: Mediates B-cell B-cell interactions. May be involved in the localization of B-cells in lymphoid tissues. Binds sialylated glycoproteins; one of which is CD45. Preferentially binds to alpha-2,6-linked sialic acid (By similarity). Upon ligand-induced tyrosine phosphorylation in the immune response seems to be involved in regulation of B-cell antigen receptor signaling. Plays a role in positive regulation through interaction with Src family tyrosine kinases and may also act as an inhibitory receptor by recruiting cytoplasmic phosphatases via their SH2 domains that block signal transduction through dephosphorylation of signaling cascade key molecules.
Domains: C2-set_2 (PF08205)

Gene Ontology:
Biological process: negative regulation of B cell receptor signaling pathway; cell adhesion; B cell activation; regulation of B cell proliferation
Cellular component: early endosome; recycling endosome; external side of plasma membrane; integral to plasma membrane
Molecular function: CD4 receptor binding; protein phosphatase binding; sialic acid binding; carbohydrate binding

References:
PMID 10722703